Caption: Metabolic reprogramming of activated lung fibroblasts. Activated lung fibroblasts utilize aerobic glycolysis (Warburg effect) over mitochondrial glucose oxidation. Although this metabolic reprogramming event generates less ATP than mitochondrial respiration, it also supplies various biosynthetic intermediates for activated myofibroblasts. This includes the production of glucose-6-P, which is diverted to the pentose phosphate pathway for the production of NADPH and ribose-5-P, and the production of glycerate-3-P, which is diverted to the de novo serine and glycine synthesis pathway. Aerobic glycolysis also yields large amounts of lactate acid, which serves to activate latent TGF-β1 by reducing extracellular pH. By-products of aerobic glycolysis can also feed the TCA cycle, leading to an increase in succinate production. Succinate stabilizes HIF-1α, which then amplifies glycolysis by inducing the expression of various glycolytic genes and promotes myofibroblast differentiation via the induction of α-SMA expression. Activated myofibroblasts also exhibit enhanced glutaminase activity, leading to augmented glutaminolysis, which in turn promotes the conversion of glutamine to glutamate. Glutamine metabolism via the TCA cycle can yield high levels of α-KG, which activates mTOR, leading to increased transcription, translation, and hydroxylation of collagen. Abbreviations: α-KG, alpha-ketoglutarate; α-SMA, alpha-smooth muscle actin; GLUT1, glucose transporter 1; HIF-1α, hypoxia-induced factor-1 alpha; LDH, lactate dehydrogenase; mTOR, mammalian target of rapamycin; P, phosphate; PHGDH, phosphoglycerate dehydrogenase; PPP, pentose phosphate pathway; TCA, tricarboxylic acid; TGF-β1, transforming growth factor-beta 1.
Paper: Cellular Metabolism in Lung Health and Disease. Gang Liu, et al. Annu Rev Physiol. ;81:403-428. PMC6853603, F4
Pathway figure: Metabolic reprogramming of activated lung fibroblasts
